amphiregulin (AREG)
Organism: Homo sapiens

Receptors in cell-cell communication lists:
EGFR (Epidermal growth factor receptor): listed by Kirouac 2010